TREM1: pathway-derived functional interactions
Reactome functional interaction network. Organism: Homo sapiens.

- TREM1 is functionally linked, without direction, to [same complex, shared input] TYROBP.